Target: EIF4G3
Organism: Homo sapiens
Identifier: O43432
Protein name: Eukaryotic translation initiation factor 4 gamma 3

Regulation collected from pathway and interaction resources:
CASP3 (Caspase-3) inhibits (majority of sources) or activates EIF4G3 [SPIKE, Wang; PMID 10611228, 10672017]
MKNK1 (MAP kinase-interacting serine/threonine-protein kinase 1) acts on EIF4G3 [HINT, HPRD, PhosphoPoint, SPIKE; PMID 9878069, 10022874]
CAMK1 (Calcium/calmodulin-dependent protein kinase type 1) acts on EIF4G3 [HPRD, HPRD-phos, PhosphoPoint, PhosphoSite, SIGNOR, dbPTM, iPTMnet; PMID 14507913]
CAMK1G (Calcium/calmodulin-dependent protein kinase type 1G) activates EIF4G3 [HPRD, PhosphoSite, SIGNOR, iPTMnet; PMID 22514323]
EIF3A+EIF3B+EIF3C+EIF3D+EIF3E+EIF3F+EIF3G+EIF3H+EIF3I+EIF3J+EIF3K+EIF3L+EIF3M complex activates EIF4G3 [SIGNOR; PMID 17581632]
PNCK (Calcium/calmodulin-dependent protein kinase type 1B) activates EIF4G3 [HPRD, PhosphoSite, SIGNOR, iPTMnet; PMID 22514323]
Signalling regulators without a cited paper, each activates EIF4G3: CASP1, CASP10, CASP2, CASP4, CASP5, CASP6, CASP7, CASP8, CASP9 [Wang]
AR (Androgen receptor) regulates transcription of EIF4G3 [HTRIdb; PMID 20610535]
FOXP3 (Forkhead box protein P3) regulates transcription of EIF4G3 [HTRIdb; PMID 20554955]
Phosphorylation at Ser1156 by CAMK1 [HPRD, KEA, PhosphoSite, SIGNOR, dbPTM; PMID 14507913]; CAMK1G [PhosphoSite, SIGNOR; PMID 22514323]; PNCK [PhosphoSite, SIGNOR; PMID 22514323]
Binding partners, no direction known: EIF4A1 [HINT, HPRD, IntAct, SPIKE, Wang; PMID 17353931, 33961781, 35271311, 9418880, 17145710]; EIF4E [DIP, ELM, HINT, HPRD, InnateDB, IntAct, LMPID, Lit-BM-17, MPPI, SPIKE, Wang; PMID 20212144, 21191102, 10394359, 33961781, 9418880, 16189514, 26186194]; PABPC1 [HPRD, SPIKE; PMID 9857202]

Intercellular roles and location: intracellular